EC 4.1.3.14: L-erythro-3-hydroxyaspartate aldolase (BRENDA)
Reaction: L-erythro-3-hydroxy-aspartate = glycine + glyoxylate
Class: Lyases > Carbon-carbon lyases > Oxo-acid-lyases
Synonyms: erythro-beta-Hydroxyaspartate aldolase, aldolase, 3-hydroxyaspartate, erythro-beta-Hydroxyaspartate glycine-lyase, d-HAA
MetaCyc pathways: glycolate and glyoxylate degradation III
KEGG pathways: Glycine, serine and threonine metabolism

Protein in Paracoccus denitrificans: studied in [Gibbs 1964]; IFO13301 [Liu 2003]
Natural substrates and products in Paracoccus denitrificans: induced by glycolate [Gibbs 1964]
Substrates and products in Paracoccus denitrificans: DL-Allothreonine -> Acetaldehyde + Gly [Gibbs 1964]; erythro-3-Hydroxy-L-Asp -> Gly + glyoxylate (no activity: D-Thr, L-Thr, D-Ser, L-Ser, threo-3-hydroxy-DL-Asp or its beta-methyl derivative) [Gibbs 1964]; D-3-3,4-dihydroxyphenylserine -> ? [Liu 2003]; D-3-3,4-methylenedioxyphenylserine -> ? [Liu 2003]; D-3-hydroxyaspartate -> glycine + glyoxylate (enzyme is strictly D-specific to the alpha-position, but does not distinguish between threo and erythro forms at the beta-position) [Liu 2003]; D-3-phenylserine -> ? [Liu 2003]; D-threonine -> ? [Liu 2003]
KM in Paracoccus denitrificans: 2.8 mM for erythro-3-hydroxy-L-Asp [Gibbs 1964]
Specific activity in Paracoccus denitrificans: assay [Gibbs 1964]
pH optimum in Paracoccus denitrificans: 8 [Gibbs 1964]
pH stability in Paracoccus denitrificans: 7 (pH 7: optimal stability around) [Gibbs 1964]; 8.5 (rapid loss of activity above) [Gibbs 1964]
Stability in Paracoccus denitrificans: pyridoxal phosphate restores activity after inactivation [Gibbs 1964]
Storage in Paracoccus denitrificans: 0°C, 10 mM Tris buffer, pH 8.0, rapid inactivation, the activity of the aged extract being partially restored by pyridoxal phosphate [Gibbs 1964]
Purification in Paracoccus denitrificans: homogeneity [Liu 2003]
Names used in Paracoccus denitrificans: d-HAA [Liu 2003]

Protein in Paracoccus denitrificans IFO13301: IFO13301 [Liu 2003]
Substrates and products in Paracoccus denitrificans IFO13301: D-3-3,4-dihydroxyphenylserine -> ? [Liu 2003]; D-3-3,4-methylenedioxyphenylserine -> ? [Liu 2003]; D-3-hydroxyaspartate -> glycine + glyoxylate (enzyme is strictly D-specific to the alpha-position, but does not distinguish between threo and erythro forms at the beta-position) [Liu 2003]; D-3-phenylserine -> ? [Liu 2003]; D-threonine -> ? [Liu 2003]

References:
[Gibbs 1964] Gibbs, R.G.; Morris, J.G. Assay and properties of beta-hydroxyasparate aldolase from Micrococcus denitrificans (1964), Biochim. Biophys. Acta, 85, 501-503.
[Liu 2003] Liu, J.Q.; Dairi, T.; Itoh, N.; Kataoka, M.; Shimizu, S. A novel enzyme, D-3-hydroxyaspartate aldolase from Paracoccus denitrificans IFO 13301: purification, characterization, and gene cloning (2003), Appl. Microbiol. Biotechnol., 62, 53-60.